Reactions of EC class 2.7.7 outside named pathways (BKMS-react)

- [glutamine synthetase]-adenylyl-L-tyrosine phosphorylase (EC 2.7.7.89): [L-glutamate:ammonia ligase (ADP-forming)]-O4-(5'-adenylyl)-L-tyrosine + phosphate = [L-glutamate:ammonia ligase (ADP-forming)]-L-tyrosine + ADP
   note: natural substrates, protein
   ids: KEGG R03474; MetaCyc GSDEADENYLATION-RXN; BRENDA BR10694,BS434486
- mRNA guanylyltransferase (EC 2.7.7.50): a nucleoside triphosphate + H2O = a nucleoside diphosphate + phosphate
   note: first step of two-step reaction (see R10443, R02319+R10442); natural substrates, nucleotide
   ids: KEGG R02319; MetaCyc NUCLEOSIDE-TRIPHOSPHATASE-RXN; BRENDA BR22755
- UTP-xylose-1-phosphate uridylyltransferase (EC 2.7.7.11); UTP-monosaccharide-1-phosphate uridylyltransferase (EC 2.7.7.64): UTP + alpha-D-xylose 1-phosphate = diphosphate + UDP-xylose
   note: natural substrates
   ids: KEGG R01471; MetaCyc 2.7.7.11-RXN; SABIO-RK 8533; BRENDA BR47860
- glucose-1-phosphate thymidylyltransferase (EC 2.7.7.24); galactose-1-phosphate thymidylyltransferase (EC 2.7.7.32); UTP-monosaccharide-1-phosphate uridylyltransferase (EC 2.7.7.64): dTTP + alpha-D-galactose 1-phosphate = diphosphate + dTDP-galactose
   note: natural substrates
   ids: KEGG R02329; MetaCyc 2.7.7.32-RXN; BRENDA BR47878,BS437359,BS459639
- ADP ribose phosphorylase (EC 2.7.7.35): ADP + D-ribose 5-phosphate = phosphate + ADP-D-ribose
   note: natural substrates
   ids: KEGG R01052; MetaCyc 2.7.7.35-RXN; BRENDA BR47881
- aldose-1-phosphate adenylyltransferase (EC 2.7.7.36): ADP + alpha-D-aldose 1-phosphate = phosphate + ADP-aldose
   note: general reaction (see R08515); natural substrates
   ids: KEGG R03142; MetaCyc 2.7.7.36-RXN; BRENDA BR47882
- aldose-1-phosphate nucleotidyltransferase (EC 2.7.7.37): NDP + alpha-D-aldose 1-phosphate = phosphate + NDP-aldose
   note: natural substrates, nucleotide
   ids: KEGG R03143; MetaCyc 2.7.7.37-RXN; BRENDA BR47883,BS370538
- [glutamine synthetase] adenylyltransferase (EC 2.7.7.42): ATP + [L-Glutamate:ammonia ligase (ADP-forming)] <=> Diphosphate + Adenylyl-[L-glutamate:ammonia ligase (ADP-forming)]
   note: natural substrates, protein
   ids: KEGG R03473; MetaCyc GSADENYLATION-RXN; BRENDA BR47886
- guanosine-triphosphate guanylyltransferase (EC 2.7.7.45): 2 GTP = diphosphate + P1,P4-bis(5'-guanosyl) tetraphosphate
   note: natural substrates
   ids: KEGG R00012; MetaCyc 2.7.7.45-RXN; BRENDA BR47887
- streptomycin 3''-adenylyltransferase (EC 2.7.7.47): ATP + streptomycin = diphosphate + 3''-adenylylstreptomycin
   note: natural substrates
   ids: KEGG R02226; MetaCyc STREPTOMYCIN-3-ADENYLYLTRANSFERASE-RXN; BRENDA BR47888
- gentamicin 2''-nucleotidyltransferase (EC 2.7.7.46): nucleoside triphosphate + gentamicin = diphosphate + 2''-nucleotidylgentamicin
   note: general reaction; natural substrates, nucleotide
   ids: KEGG R02432; MetaCyc 2.7.7.46-RXN; BRENDA BR48085
- diguanylate cyclase (EC 2.7.7.65): 2 GTP = 2 diphosphate + cyclic di-3',5'-guanylate
   note: Response regulator pleD; natural substrates
   ids: KEGG R08057; MetaCyc RXN0-5359; SABIO-RK 15265; BRENDA BR48863
-  (EC 2.7.7): 2 ATP = diadenosine 5',5''''-P1,P4-tetraphosphate + diphosphate
   note: natural substrates
   ids: MetaCyc RXN0-5208; BRENDA BR48933
-  (EC 2.7.7); thiamine diphosphate adenylyltransferase (EC 2.7.7.B3): thiamine diphosphate + ADP = adenosine thiamine triphosphate + phosphate
   note: natural substrates
   ids: MetaCyc RXN0-5291; BRENDA BR49082
- tRNAHis guanylyltransferase (EC 2.7.7.79): p-tRNAHis + ATP = App-tRNAHis + diphosphate
   note: In eukarya an additional guanosine residue is added post-transcriptionally to the 5'-end of tRNAHis molecules. The addition occurs opposite a universally conserved adenosine73 and is thus the result of a non-templated 3'-5' addition reaction. The additional guanosine residue is an important determinant for aminoacylation by |FRAME: HISTIDINE--TRNA-LIGASE-RXN "EC 6.1.1.21, histidyl-tRNA ligase"|. The enzyme requires a divalent cation for activity |CITS: [1660461]|. ATP activation is not required when the substrate contains a 5-triphosphate (ppp-tRNAHis) |CITS: [14633974]|.  The enzyme catalyzes two successive reactions. This overall reaction is:  |FRAME: RXN-12502|.; natural substrates, nucleotide
   ids: MetaCyc RXN-12503; BRENDA BR49714
- tRNAHis guanylyltransferase (EC 2.7.7.79): App-tRNAHis + GTP = pppGp-tRNAHis + AMP
   note: natural substrates, nucleotide
   ids: MetaCyc RXN-12504; BRENDA BR49715
- GDP-L-galactose/GDP-D-glucose: hexose 1-phosphate guanylyltransferase (EC 2.7.7.69); GDP-D-glucose phosphorylase (EC 2.7.7.78): GDP-alpha-D-glucose + phosphate = alpha-D-glucose 1-phosphate + GDP
   note: natural substrates
   ids: MetaCyc RXN-12486; SABIO-RK 12288; BRENDA BR49764
- 2'-5' oligoadenylate synthase (EC 2.7.7.84): 3 ATP = pppA2'p5'A2'p5'A + 2 diphosphate
   note: natural substrates
   ids: MetaCyc RXN-13648; SABIO-RK 14439; BRENDA BR50437
- diadenylate cyclase (EC 2.7.7.85): 2 ATP = 2 diphosphate + cyclic di-3',5'-adenylate
   note: natural substrates
   ids: MetaCyc RXN-14338; BRENDA BR50543
-  (EC 2.7.7); cyclic GMP-AMP synthase (EC 2.7.7.86); 3',5'-cyclic AMP-GMP cyclase (EC 2.7.7.B24): ATP + GTP = 2 diphosphate + cyclic Gp(2'-5')Ap(3'-5')
   note: natural substrates
   ids: MetaCyc RXN-14337,RXN2G6Z-12; BRENDA BR50679,BR52098
-  (EC 2.7.7); N-acetylglucosamine 1-phosphate thymidylyltransferase (EC 2.7.7.B21): dTTP + N-acetyl-alpha-D-glucosamine 1-phosphate = diphosphate + dTDP-N-acetyl-alpha-D-glucosamine
   note: natural substrates
   ids: MetaCyc RXN-19881; BRENDA BR50887
- cyclic GMP-AMP synthase (EC 2.7.7.86): ATP + GTP = pppGp(2'-5')A + diphosphate
   note: natural substrates
   ids: MetaCyc RXN-15539; BRENDA BR51048
- cyclic GMP-AMP synthase (EC 2.7.7.86): pppGp(2'-5')A = cyclic Gp(2'-5')Ap(3'-5') + diphosphate
   note: natural substrates
   ids: MetaCyc RXN-15540; BRENDA BR51049
- ADP-D-ribose pyrophosphorylase (EC 2.7.7.96): ATP + D-ribose 5-phosphate = diphosphate + ADP-D-ribose
   note: natural substrates
   ids: MetaCyc RXN-17997; BRENDA BR51893
- protein adenylyltransferase (EC 2.7.7.108): ATP + a [protein]-L-serine = diphosphate + a [protein]-O-(5'-adenylyl)-L-serine
   note: natural substrates, protein
   ids: MetaCyc RXN-23254; BRENDA BR52013
- DNA primase DnaG (EC 2.7.7.101); DNA primase AEP (EC 2.7.7.102): ssDNA + n NTP = ssDNA/pppN(pN)n-1 hybrid + (n-1) diphosphate
   note: natural substrates, polymer, nucleotide
   ids: MetaCyc RXN0-5021; BRENDA BR52539
- L-glutamine-phosphate cytidylyltransferase (EC 2.7.7.103): CTP + N5-phospho-L-glutamine = diphosphate + N5-(cytidine 5'-diphosphoramidyl)-L-glutamine
   note: natural substrates
   ids: MetaCyc RXN-20031; BRENDA BR52542
- GDP-L-galactose/GDP-D-glucose: hexose 1-phosphate guanylyltransferase (EC 2.7.7.69): GDP-alpha-D-glucose + alpha-D-mannose 1-phosphate = alpha-D-glucose 1-phosphate + GDP-alpha-D-mannose
   note: natural substrates
   ids: MetaCyc RXN-22065; BRENDA BR53198
- protein adenylyltransferase (EC 2.7.7.108): ATP + a [protein]-L-threonine = diphosphate + a [protein]-O-(5'-adenylyl)-L-threonine
   note: natural substrates, protein
   ids: MetaCyc RXN-23255; BRENDA BR53487
- protein adenylyltransferase (EC 2.7.7.108): ATP + a [protein]-L-tyrosine = diphosphate + a [protein]-O-(5'-adenylyl)-L-tyrosine
   note: natural substrates, protein
   ids: MetaCyc RXN-22442; BRENDA BR53488
- tRNAHis guanylyltransferase (EC 2.7.7.79): p-tRNAHis + ATP + GTP = pppG-p-tRNAHis + AMP + diphosphate
   note: natural substrates, nucleotide
   ids: MetaCyc RXN-12502; BRENDA BS413519
-  (EC 2.7.7): ATP + ADP = P1-(5'-adenosyl),P3-(5'-adenosyl)triphosphate + diphosphate
   note: natural substrates
   ids: MetaCyc RXN0-5209; BRENDA BS422875
-  (EC 2.7.7): AMP-Asp + diphosphate = ATP + L-Asp
   note: natural substrates
   ids: MetaCyc RXN-14814; BRENDA BS443045
- DNA nucleotidylexotransferase (EC 2.7.7.31); RNA-directed DNA polymerase (EC 2.7.7.49); DNA-directed DNA polymerase (EC 2.7.7.7); CCA tRNA nucleotidyltransferase (EC 2.7.7.72): a 2'-deoxyribonucleoside 5'-triphosphate + DNAn = diphosphate + DNAn+1
   note: DNA-directed (ec 2.7.7.7)   RNA-directed (ec 2.7.7.49)   non-template (ec 2.7.7.31); natural substrates, nucleotide
   ids: KEGG R00379; MetaCyc DNA-DIRECTED-DNA-POLYMERASE-RXN,DNA-NUCLEOTIDYLEXOTRANSFERASE-RXN,RNA-DIRECTED-DNA-POLYMERASE-RXN; BRENDA BR47877,BS370535
- RNA-directed RNA polymerase (EC 2.7.7.48); DNA-directed RNA polymerase (EC 2.7.7.6): nucleoside triphosphate + RNAn = diphosphate + RNAn+1
   note: DNA-directed (ec 2.7.7.6)   RNA-directed (ec 2.7.7.48); natural substrates, nucleotide
   ids: KEGG R00444; MetaCyc DNA-DIRECTED-RNA-POLYMERASE-RXN,RNA-DIRECTED-RNA-POLYMERASE-RXN; BRENDA BR47889
- mRNA guanylyltransferase (EC 2.7.7.50): GTP + (5')ppPur-mRNA = diphosphate + G(5')pppPur-mRNA
   note: natural substrates
   ids: KEGG R03828; SABIO-RK 3584; BRENDA BR47892
- tRNA nucleotidyltransferase (EC 2.7.7.56); polyribonucleotide nucleotidyltransferase (EC 2.7.7.8): tRNAn+1 + phosphate = tRNAn + a nucleoside diphosphate
   note: natural substrates, nucleotide
   ids: KEGG R07285; BRENDA BR47898,BS358656
- [protein-PII] uridylyltransferase (EC 2.7.7.59): UTP + [protein-PII] = diphosphate + uridylyl-[protein-PII]
   note: natural substrates
   ids: KEGG R04733; SABIO-RK 4389; BRENDA BR47901
- nucleoside-triphosphate-aldose-1-phosphate nucleotidyltransferase (EC 2.7.7.28): nucleoside triphosphate + alpha-D-aldose 1-phosphate = diphosphate + NDP-hexose
   note: general reaction (see R03318); natural substrates, generic
   ids: KEGG R03149; BRENDA BR48078
- N-acylneuraminate cytidylyltransferase (EC 2.7.7.43): CTP + N-acylneuraminate = diphosphate + CMP-N-acylneuraminate
   note: R= -CH3 or -CH2OH (see R01117 and R04215); natural substrates
   ids: KEGG R02599; SABIO-RK 2505; BRENDA BR48083
- CCA tRNA nucleotidyltransferase (EC 2.7.7.72): tRNA precursor + 2 CTP + ATP <=> tRNA with a 3' CCA end + 3 Diphosphate
   note: three-step reaction (see R09383+R09384+R09386); natural substrates
   ids: KEGG R09382; SABIO-RK 13137; BRENDA BR49389
- CCA tRNA nucleotidyltransferase (EC 2.7.7.72): tRNA with a 3' cytidine + CTP <=> tRNA with a 3' CC end + Diphosphate
   note: natural substrates, nucleotide
   ids: KEGG R09384; BRENDA BR49391
- CCA tRNA nucleotidyltransferase (EC 2.7.7.72): tRNA with a 3' CC end + ATP <=> tRNA with a 3' CCA end + Diphosphate
   note: natural substrates, nucleotide
   ids: KEGG R09386; BRENDA BR49392
- SAMP-activating enzyme (EC 2.7.7.100): ATP + [SAMP]-Gly-Gly <=> Diphosphate + [SAMP]-Gly-Gly-AMP
   note: natural substrates
   ids: BRENDA BR51267
- DNA nucleotidylexotransferase (EC 2.7.7.31); RNA-directed DNA polymerase (EC 2.7.7.49); DNA-directed DNA polymerase (EC 2.7.7.7): D-beta-deoxythymidine-triphosphate + DNAn = diphosphate + DNAn+1
   note: natural substrates, nucleotide
   ids: KEGG R00378; BRENDA BS358523
- aldose-1-phosphate adenylyltransferase (EC 2.7.7.36); GDP-L-galactose/GDP-D-glucose: hexose 1-phosphate guanylyltransferase (EC 2.7.7.69): ADP-alpha-D-glucose + phosphate = ADP + alpha-D-glucose 1-phosphate
   note: natural substrates
   ids: KEGG R08515; SABIO-RK 14129; BRENDA BS358539
- RNA-directed RNA polymerase (EC 2.7.7.48); RNA uridylyltransferase (EC 2.7.7.52); DNA-directed RNA polymerase (EC 2.7.7.6): GTP + RNAn = diphosphate + RNAn+1
   note: DNA-directed (ec 2.7.7.6)   RNA-directed (ec 2.7.7.48); natural substrates
   ids: KEGG R00441; BRENDA BS358625
- polynucleotide adenylyltransferase (EC 2.7.7.19); RNA-directed RNA polymerase (EC 2.7.7.48); RNA uridylyltransferase (EC 2.7.7.52); DNA-directed RNA polymerase (EC 2.7.7.6): CTP + RNAn = diphosphate + RNAn+1
   note: DNA-directed (ec 2.7.7.6)   RNA-directed (ec 2.7.7.48); natural substrates
   ids: KEGG R00442; BRENDA BS358626
- polynucleotide adenylyltransferase (EC 2.7.7.19); RNA-directed RNA polymerase (EC 2.7.7.48); RNA uridylyltransferase (EC 2.7.7.52); DNA-directed RNA polymerase (EC 2.7.7.6): ATP + RNAn = diphosphate + RNAn+1
   note: DNA-directed (ec 2.7.7.6)   RNA-directed (ec 2.7.7.48)   non-template (ec 2.7.7.19); natural substrates
   ids: KEGG R00435; MetaCyc POLYNUCLEOTIDE-ADENYLYLTRANSFERASE-RXN; BRENDA BS358627
- gentamicin 2''-nucleotidyltransferase (EC 2.7.7.46): ATP + gentamicin A = diphosphate + 2''-adenylylgentamicin A
   note: natural substrates
   ids: KEGG R09047; BRENDA BS359897
- DNA nucleotidylexotransferase (EC 2.7.7.31); RNA-directed DNA polymerase (EC 2.7.7.49); DNA-directed DNA polymerase (EC 2.7.7.7): dCTP + DNAn = diphosphate + DNAn+1
   note: natural substrates, nucleotide
   ids: KEGG R00377; BRENDA BS388492
- DNA nucleotidylexotransferase (EC 2.7.7.31); RNA-directed DNA polymerase (EC 2.7.7.49); DNA-directed DNA polymerase (EC 2.7.7.7): 2'-deoxyadenosine 5'-triphosphate + DNAn = diphosphate + DNAn+1
   note: natural substrates, nucleotide
   ids: KEGG R00375; BRENDA BS399503
- DNA nucleotidylexotransferase (EC 2.7.7.31); RNA-directed DNA polymerase (EC 2.7.7.49); DNA-directed DNA polymerase (EC 2.7.7.7): 2'-deoxyguanosine 5'-triphosphate + DNAn = diphosphate + DNAn+1
   note: natural substrates, nucleotide
   ids: KEGG R00376; BRENDA BS399505,BS452376
-  (EC 2.7.7); fucose-1-phosphate guanylyltransferase (EC 2.7.7.30): GTP + alpha-D-arabinopyranose 1-phosphate = GDP-alpha-D-arabinopyranose + diphosphate
   note: natural substrates
   ids: BRENDA BS409558
- N-acetyl-alpha-D-muramate 1-phosphate uridylyltransferase (EC 2.7.7.99): UTP + N-acetyl-alpha-D-muramate 1-phosphate = UDP-N-acetyl-alpha-D-muramate + diphosphate
   note: natural substrates
   ids: BRENDA BS442062
- polyribonucleotide nucleotidyltransferase (EC 2.7.7.8): RNAn + UDP = RNAn+1 + phosphate
   note: natural substrates
   ids: KEGG R00438; BRENDA BS452433
- RNA-directed RNA polymerase (EC 2.7.7.48); RNA uridylyltransferase (EC 2.7.7.52); DNA-directed RNA polymerase (EC 2.7.7.6): UTP + RNA <=> Diphosphate + RNA
   note: DNA-directed (ec 2.7.7.6)   RNA-directed (ec 2.7.7.48)   non-template (ec 2.7.7.52); natural substrates
   ids: KEGG R00443; MetaCyc RNA-URIDYLYLTRANSFERASE-RXN
- tRNA nucleotidyltransferase (EC 2.7.7.56); polyribonucleotide nucleotidyltransferase (EC 2.7.7.8): RNA + Orthophosphate <=> RNA + NDP
   note: natural substrates, nucleotide
   ids: KEGG R07282; MetaCyc TRNA-NUCLEOTIDYLTRANSFERASE-RXN
- phosphatidate cytidylyltransferase (EC 2.7.7.41): dCTP + phosphatidate = diphosphate + dCDPdiacylglycerol
   note: natural substrates
   ids: SABIO-RK 13693; BRENDA BS358565
- nicotinamide-nucleotide adenylyltransferase (EC 2.7.7.1): tiazofurin monophosphate + ATP = tiazofurin adenine dinucleotide + diphosphate
   note: natural substrates
   ids: SABIO-RK 11317; BRENDA BS386719
- polyribonucleotide nucleotidyltransferase (EC 2.7.7.8): RNA + Orthophosphate <=> RNA + ADP
   note: natural substrates
   ids: KEGG R00437
- polyribonucleotide nucleotidyltransferase (EC 2.7.7.8): RNA + Orthophosphate <=> RNA + GDP
   note: natural substrates
   ids: KEGG R00439
- polyribonucleotide nucleotidyltransferase (EC 2.7.7.8): RNA + Orthophosphate <=> RNA + CDP
   note: natural substrates
   ids: KEGG R00440
- nucleoside-triphosphate-aldose-1-phosphate nucleotidyltransferase (EC 2.7.7.28): GTP + alpha-D-Hexose 1-phosphate <=> Diphosphate + GDPhexose
   note: natural substrates, generic
   ids: KEGG R03318
- CCA tRNA nucleotidyltransferase (EC 2.7.7.72): tRNA precursor + CTP <=> tRNA with a 3' cytidine + Diphosphate
   note: natural substrates, nucleotide
   ids: KEGG R09383
- citrate lyase holo-[acyl-carrier protein] synthase (EC 2.7.7.61); malonate decarboxylase holo-[acyl-carrier protein] synthase (EC 2.7.7.66): 2'-(5-Triphosphoribosyl)-3'-dephospho-CoA + Apo-[acyl-carrier-protein] <=> Acyl-carrier protein + Diphosphate
   note: natural substrates, generic, protein
   ids: 
- DNA-directed RNA polymerase (EC 2.7.7.6): n Nucleoside triphosphate <=> 5'-Triphospho-[mRNA](n) + (n-1) Diphosphate
   note: natural substrates, nucleotide
   ids: 
- DNA-directed DNA polymerase (EC 2.7.7.7): 2'-Deoxy-5-hydroxymethylcytidine-5'-triphosphate <=> DNA 5-hydroxymethylcytosine
   note: natural substrates, nucleotide
   ids: 
- GDP polyribonucleotidyltransferase (EC 2.7.7.88): 5'-Triphospho-[mRNA] + GDP <=> Diphosphate + G(5')pppPur-mRNA
   note: natural substrates, nucleotide
   ids: 
- valienol-1-phosphate guanylyltransferase (EC 2.7.7.91): 1-epi-Valienol 1-phosphate + Nucleoside triphosphate <=> NDP-1-epi-valienol + Diphosphate
   note: natural substrates
   ids: 
- valienol-1-phosphate guanylyltransferase (EC 2.7.7.91): 1,7-Diphospho-1-epi-valienol + Nucleoside triphosphate <=> NDP-1-epi-valienol 7-phosphate + Diphosphate
   note: natural substrates
   ids: 
-  (EC 2.7.7): 5-N-Acetyl-7-N-(D-alanyl)-legionaminic acid + CTP <=> CMP-5-N-acetyl-7-N-(D-alanyl)-legionaminic acid + Diphosphate
   note: natural substrates
   ids: 
- nucleoside-triphosphate-aldose-1-phosphate nucleotidyltransferase (EC 2.7.7.28): nucleoside triphosphate + hexose 1-phosphate + H+ = nucleoside diphosphate-hexose + diphosphate
   note: natural substrates, generic, nucleotide
   ids: MetaCyc 2.7.7.28-RXN
- UTP-monosaccharide-1-phosphate uridylyltransferase (EC 2.7.7.64): UTP + sugar 1-phosphate + H+ = diphosphate + UDP-sugar
   note: natural substrates, generic
   ids: MetaCyc 2.7.7.64-RXN
- polyribonucleotide nucleotidyltransferase (EC 2.7.7.8): single-stranded RNA + phosphate = single-stranded RNA + nucleoside diphosphate
   note: natural substrates, nucleotide
   ids: MetaCyc 2.7.7.8-RXN
- GDP polyribonucleotidyltransferase (EC 2.7.7.88): 5'-triphospho-AACA-[mRNA] + GDP + H+ = 5'-(5'-triphosphoguanosine)-AACA-[mRNA] + diphosphate
   note: natural substrates, nucleotide
   ids: MetaCyc RXN-15515
- molybdenum cofactor guanylyltransferase (EC 2.7.7.77): MoO2-molybdopterin cofactor + ATP + H+ = adenylyl molybdenum cofactor + diphosphate
   note: natural substrates, protein
   ids: MetaCyc RXN-16427
-  (EC 2.7.7.M8): 3-amino-4-hydroxybenzoate + ATP + H+ = 3-amino-4-hydroxybenzoate-adenylate + diphosphate
   note: natural substrates
   ids: MetaCyc RXN-17361
-  (EC 2.7.7): ATP + 5'-phospho-ribonucleoside-[RNA] + H+ = 5'-(5'-diphosphoadenosine)-(ribonucleoside)-[RNA] + diphosphate
   note: natural substrates, nucleotide
   ids: MetaCyc RXN-17916
-  (EC 2.7.7.M12): oxidized factor 420-2 + GTP + H+ = coenzyme F390-G + diphosphate
   note: natural substrates, generic, protein
   ids: MetaCyc RXN-18273
- FAD synthase (EC 2.7.7.2): roseoflavin 5'-phosphate + ATP + H+ = roseoflavin adenine dinucleotide + diphosphate
   note: natural substrates, nucleotide
   ids: MetaCyc RXN-18511
- DNA primase AEP (EC 2.7.7.102): single stranded DNA + 2'-deoxyribonucleoside 5'-triphosphate = ssDNA/pppN(pdN)n-1 hybrid + diphosphate
   note: natural substrates, polymer, nucleotide
   ids: MetaCyc RXN-20059
- phosphatidate cytidylyltransferase (EC 2.7.7.41): CTP + 1-acyl-2-arachidonoyl-sn-glycerol 3-phosphate + H+ = CDP-1-acyl-2-arachidonoyl-glycerol + diphosphate
   note: natural substrates, generic
   ids: MetaCyc RXN-20524
- DNA-directed DNA polymerase (EC 2.7.7.7): 2'-deoxyribonucleoside 5'-triphosphate + deoxyribonucleate = deoxyribonucleate + phosphate
   note: natural substrates, nucleotide
   ids: MetaCyc RXN-20927
- molybdenum cofactor cytidylyltransferase (EC 2.7.7.76): MoO3-molybdopterin cofactor + CTP + H+ = cytidylyl molybdenum cofactor (trioxo) + diphosphate
   note: natural substrates, protein
   ids: MetaCyc RXN-21564
- molybdenum cofactor guanylyltransferase (EC 2.7.7.77): MoO2-molybdopterin cofactor + molybdopterin + GTP + H+ = bis(guanylyl molybdopterin) cofactor + diphosphate + H2O
   note: natural substrates, protein
   ids: MetaCyc RXN-21601
-  (EC 2.7.7): streptomycin + ATP = 6-O-adenylylstreptomycin + diphosphate
   note: natural substrates
   ids: MetaCyc RXN-21996
- aldose-1-phosphate nucleotidyltransferase (EC 2.7.7.37): H+ + beta-L-arabinose 1-phosphate + UDP = UDP-beta-L-arabinopyranose + phosphate
   note: natural substrates
   ids: MetaCyc RXN-7381
-  (EC 2.7.7.M12): H+ + oxidized factor 420-2 + ATP = coenzyme F390-A + diphosphate
   note: natural substrates, generic, protein
   ids: MetaCyc RXN-9385
-  (EC 2.7.7): insertion sequence element IS30 = insertion sequence IS30 with integrated transposon
   note: natural substrates
   ids: MetaCyc RXN0-5131
- phosphatidate cytidylyltransferase (EC 2.7.7.41): CTP + 2,3,4-saturated 1,2-diacyl-sn-glycerol 3-phosphate + H+ = diphosphate + CDP-2,3,4-saturated-diacylglycerol
   note: natural substrates, generic
   ids: MetaCyc RXN0-5515
-  (EC 2.7.7): 5'-phospho-[DNA] + ATP + H+ = adenosine-5'-diphospho-5'-[DNA] + diphosphate
   note: natural substrates, nucleotide
   ids: MetaCyc RXN0-6556
- protein adenylyltransferase (EC 2.7.7.108): [protein]-(L-serine/L-threonine) + ATP = O-(5'-adenylyl)-L-serine/L-threonine-[protein] + diphosphate
   note: natural substrates, protein
   ids: MetaCyc RXN0-7371
- CCA tRNA nucleotidyltransferase (EC 2.7.7.72): tRNA precursor + CTP + ATP = tRNA containing a 3' CCA end + diphosphate
   note: natural substrates, generic, nucleotide
   ids: MetaCyc TRNA-CYTIDYLYLTRANSFERASE-RXN
- [protein-PII] uridylyltransferase (EC 2.7.7.59): PII protein + UTP = uridylylated PII protein + diphosphate
   note: natural substrates, protein
   ids: MetaCyc URITRANS-RXN
- pantetheine-phosphate adenylyltransferase (EC 2.7.7.3): phosphopantetheine + Mg-ATP = dephospho-CoA + diphosphate
   note: natural substrates
   ids: BRENDA BS398987
- primase (sequence-specific) (EC 2.7.7.B17): NTP + 7 dNTP = N(pdN)7 + 7 diphosphate
   note: natural substrates, generic
   ids: BRENDA BR50440
- glucose-1-phosphate thymidylyltransferase (EC 2.7.7.24); glucose-1-phosphate adenylyltransferase (EC 2.7.7.B20): dATP + alpha-D-glucose 1-phosphate = diphosphate + dADP-alpha-D-glucose
   note: natural substrates
   ids: BRENDA BR50886
- pantetheine-phosphate adenylyltransferase (EC 2.7.7.3): phosphopantetheine + MgATP2- + 4 H+ = dephospho-CoA + diphosphate + Mg2+
   note: natural substrates
   ids: BRENDA BS386663
- malonate decarboxylase holo-[acyl-carrier protein] synthase (EC 2.7.7.66): 2'-(5-triphosphoribosyl)-3'-dephospho-CoA + malonate decarboxylase apo-[acyl-carrier protein] = malonate decarboxylase holo-[acyl-carrier protein] + diphosphate
   note: natural substrates, protein
   ids: BRENDA BR48909
- DNA primase (EC 2.7.7.B16): NTP + n NTP = N(pN)n + n diphosphate
   note: natural substrates, generic, polymer
   ids: BRENDA BR50439
- glucose-1-phosphate cytidylyltransferase (EC 2.7.7.B18): dCTP + alpha-D-glucose 1-phosphate = diphosphate + dCDP-alpha-D-glucose
   note: natural substrates
   ids: BRENDA BR50884
- glucose-1-phosphate guanylyltransferase (EC 2.7.7.B19): dGTP + alpha-D-glucose 1-phosphate = diphosphate + dGDP-alpha-D-glucose
   note: natural substrates
   ids: BRENDA BR50885
- DNA primase AEP (EC 2.7.7.102): ssDNA + n dNTP = ssDNA/pppdN(pdN)n-1 hybrid + (n-1) diphosphate
   note: natural substrates, generic, nucleotide
   ids: BRENDA BR52541
- DNA nucleotidylexotransferase (EC 2.7.7.31): ssDNA + ferrocene-labeled dideoxy-UTP = ssDNA-ddUFc + diphosphate
   note: natural substrates, generic, nucleotide
   ids: BRENDA BS386695
- DNA nucleotidylexotransferase (EC 2.7.7.31): a 2'-deoxyribonucleoside 5'-triphosphate + single stranded DNAn = diphosphate + single stranded DNAn+1
   note: natural substrates, generic
   ids: BRENDA BS458474
- citrate lyase holo-[acyl-carrier protein] synthase (EC 2.7.7.61): 2'-(5-triphosphoribosyl)-3'-dephospho-CoA + apo-[citrate (pro-3S)-lyase] = diphosphate + holo-[citrate (pro-3S)-lyase]
   note: natural substrates
   ids: BRENDA BR44315
- DNA primase (EC 2.7.7.B16): dNTP + n dNTP = dN(pdN)n + n diphosphate
   note: natural substrates, generic, polymer
   ids: BRENDA BR50438
- mRNA guanylyltransferase (EC 2.7.7.50): GTP + pp(5')RNA = G(5')ppp(5')RNA + diphosphate
   note: natural substrates, generic
   ids: BRENDA BS358608
- mRNA guanylyltransferase (EC 2.7.7.50): GTP + ppp(5')RNA = G(5')pppp(5')RNA + diphosphate
   note: natural substrates, generic
   ids: BRENDA BS358609
- mRNA guanylyltransferase (EC 2.7.7.50): GTP + (5')pp-mRNA = diphosphate + G(5')ppp-mRNA
   note: natural substrates, generic
   ids: BRENDA BS458636
- D-glycero-alpha-D-manno-heptose 1-phosphate guanylyltransferase (EC 2.7.7.71): D-glycero-D-alpha-manno-heptose 1-phosphate + GTP = GDP-D-glycero-D-alpha-manno-heptose + diphosphate
   note: natural substrates
   ids: BRENDA BS402579
- 3',5'-cyclic AMP-GMP cyclase (EC 2.7.7.B24): GTP + GTP = 2 diphosphate + cyclic Gp(3'-5')G
   note: natural substrates
   ids: BRENDA BR52097
- GDP polyribonucleotidyltransferase (EC 2.7.7.88): 5'-triphospho-mRNA + GDP = diphosphate + guanosine 5'-triphospho-mRNA
   note: natural substrates, generic
   ids: BRENDA BS433302
- GDP polyribonucleotidyltransferase (EC 2.7.7.88): (5')pppAACA-[mRNA] + GDP = diphosphate + G(5')pppAACA-[mRNA]
   note: natural substrates, generic
   ids: BRENDA BR51415
- GDP polyribonucleotidyltransferase (EC 2.7.7.88): a 5'-end triphospho-adenylyl-adenylyl-cytidyl-adenosine in mRNA + GDP + H+ = a 5'-end (5'-triphosphoguanosine)-adenylyl-adenylyl-cytidyl-adenosine in mRNA + diphosphate
   note: natural substrates, generic
   ids: BRENDA BS458477
- tRNAHis guanylyltransferase (EC 2.7.7.79): pppGp-tRNAHis + H2O = pGp-tRNAHis + diphosphate
   note: natural substrates, generic, nucleotide
   ids: BRENDA BR52632
- N-acylneuraminate cytidylyltransferase (EC 2.7.7.43): CTP + N-glycolneuraminate = diphosphate + CMP-N-glycolneuraminate
   note: natural substrates
   ids: BRENDA BS458596
- CCA tRNA nucleotidyltransferase (EC 2.7.7.72): a tRNA precursor + CTP = a tRNA with a 3' cytidine end + diphosphate
   note: natural substrates, generic, nucleotide
   ids: BRENDA BR49390
- N-acylneuraminate cytidylyltransferase (EC 2.7.7.43): CTP + N-acetylneuraminate = diphosphate + CMP-N-acylneuraminate
   note: natural substrates, generic
   ids: BRENDA BR50678
- RNA uridylyltransferase (EC 2.7.7.52): UTP + RNAn = diphosphate + RNAn+3'-U
   note: natural substrates, generic
   ids: BRENDA BR47894
- [protein-PII] uridylyltransferase (EC 2.7.7.59): UTP + [protein-GlnK] = diphosphate + uridylyl-[protein-GlnK]
   note: natural substrates
   ids: BRENDA BS358668
- [protein-PII] uridylyltransferase (EC 2.7.7.59): UTP + GlnB = diphosphate + uridylyl-GlnB
   note: natural substrates
   ids: BRENDA BS407453
- [protein-PII] uridylyltransferase (EC 2.7.7.59): UTP + GlnZ = diphosphate + uridylyl-GlnZ
   note: natural substrates
   ids: BRENDA BS407454
- RNA uridylyltransferase (EC 2.7.7.52): UTP + U6 snRNAn = diphosphate + U6 snRNAn+1
   note: natural substrates, generic
   ids: BRENDA BS458709
- RNA uridylyltransferase (EC 2.7.7.52): UTP + miR-1003 RNAn = diphosphate + miR-1003 RNAn+1
   note: natural substrates, generic
   ids: BRENDA BS458703
- RNA uridylyltransferase (EC 2.7.7.52): UTP + miR-324n = diphosphate + miR-324n+1
   note: natural substrates, generic
   ids: BRENDA BS458704
- RNA uridylyltransferase (EC 2.7.7.52): UTP + miRNAn = diphosphate + miRNAn+1
   note: natural substrates, generic
   ids: BRENDA BS458705
- RNA uridylyltransferase (EC 2.7.7.52): UTP + mRNAn = diphosphate + mRNAn+1
   note: natural substrates, generic
   ids: BRENDA BS458706
- RNA uridylyltransferase (EC 2.7.7.52): UTP + precursor let-7 RNAn = diphosphate + precursor let-7 RNAn+1
   note: natural substrates, generic
   ids: BRENDA BS458707
- RNA uridylyltransferase (EC 2.7.7.52): UTP + sgRNAn = diphosphate + sgRNAn+1
   note: natural substrates, generic
   ids: BRENDA BS458708
- [protein-PII] uridylyltransferase (EC 2.7.7.59): UTP + [protein-PII GlnB] = diphosphate + uridylyl-[protein-PII GlnB]
   note: natural substrates
   ids: BRENDA BS458710
- [protein-PII] uridylyltransferase (EC 2.7.7.59): UTP + [protein-PII GlnZ] = diphosphate + uridylyl-[protein-PII GlnZ]
   note: natural substrates
   ids: BRENDA BS458711
- [protein-PII] uridylyltransferase (EC 2.7.7.59): diphosphate + uridylyl-[protein-PII GlnB] = UTP + [protein-PIIGlnB]
   note: natural substrates
   ids: BRENDA BS458622
- [protein-PII] uridylyltransferase (EC 2.7.7.59): diphosphate + uridylyl-[protein-PII GlnZ] = UTP + [protein-PIIGlnZ]
   note: natural substrates
   ids: BRENDA BS458623
- GPI ethanolamine phosphate transferase (EC 2.7.7.B25): diacylphosphatidylethanolamine + alpha-D-Man-(1->6)-alpha-D-Man-(1->4)-alpha-D-GlcN-(1->6)-(acyl)phosphatidylinositol = diacylglycerol + alpha-D-Man-(1->6)-2-O-phosphoethanolamine-alpha-D-Man-(1->4)-alpha-D-GlcN-(1->6)-(acyl)phosphatidylinositol
   note: natural substrates, generic
   ids: BRENDA BR53331
- GPI ethanolamine phosphate transferase 3 (residue Man3 modifying) (EC 2.7.7.B26): diacylphosphatidylethanolamine + alpha-D-Man-(1->2)-alpha-D-Man-(1->2)-alpha-D-Man-(1->6)-2-O-phosphoethanolamine-alpha-D-Man-(1->4)-alpha-D-GlcN-(1->6)-(acyl)phosphatidylinositol = diacylglycerol + alpha-D-Man-(1->2)-6-O-phosphoethanolamine-alpha-D-Man-(1->2)-alpha-D-Man-(1->6)-2-O-phosphoethanolamine-alpha-D-Man-(1->4)-alpha-D-GlcN-(1->6)-(acyl)phosphatidylinositol
   note: natural substrates, generic
   ids: BRENDA BR53330
- L-threonylcarbamoyladenylate synthase (EC 2.7.7.87): L-threonylcarbamoyl-AMP + tRNA = t6A37-tRNA
   note: natural substrates, generic, nucleotide
   ids: BRENDA BS421999
- streptomycin 3''-adenylyltransferase (EC 2.7.7.47): ATP + spectinomycin = diphosphate + 9-adenylylspectinomycin
   note: natural substrates, polymer
   ids: BRENDA BS358595
- mannose-1-phosphate guanylyltransferase (EC 2.7.7.13); nucleoside-triphosphate-aldose-1-phosphate nucleotidyltransferase (EC 2.7.7.28): ADPmannose + diphosphate = ATP + D-mannose 1-phosphate
   note: natural substrates
   ids: BRENDA BS359857
- SAMP-activating enzyme (EC 2.7.7.100): ATP + [SAMP1]-Gly-Gly = diphosphate + [SAMP1]-Gly-Gly-AMP
   note: natural substrates
   ids: BRENDA BS444270
- SAMP-activating enzyme (EC 2.7.7.100): ATP + [SAMP2]-Gly-Gly = diphosphate + [SAMP2]-Gly-Gly-AMP
   note: natural substrates
   ids: BRENDA BS444271
- SAMP-activating enzyme (EC 2.7.7.100): ATP + [SAMP3]-Gly-Gly = diphosphate + [SAMP3]-Gly-Gly-AMP
   note: natural substrates
   ids: BRENDA BS444272
- L-threonylcarbamoyladenylate synthase (EC 2.7.7.87): L-threonine + ATP + CO2 = L-threonylcarbamoyl-AMP + diphosphate
   note: natural substrates
   ids: BRENDA BS421998
- polynucleotide adenylyltransferase (EC 2.7.7.19): ATP + RNAn = diphosphate + RNAn+3'-A
   note: natural substrates, generic
   ids: BRENDA BR47866
- adenylyltransferase ThiI (EC 2.7.7.B5): tRNA-uridine + ATP = adenylated-trNA-uridine + diphosphate
   note: natural substrates, nucleotide
   ids: BRENDA BR49085
- 3',5'-cyclic AMP-GMP cyclase (EC 2.7.7.B24): ATP + GTP = 2 diphosphate + cyclic Gp(3'-5')G
   note: natural substrates
   ids: BRENDA BR52099
- 3',5'-cyclic AMP-GMP cyclase (EC 2.7.7.B24): ATP + GTP = 2 diphosphate + cyclic Ap(3'-5')Gp
   note: natural substrates
   ids: BRENDA BS438226
- polynucleotide adenylyltransferase (EC 2.7.7.19): ATP + RNA = diphosphate + RNA(A)n
   note: natural substrates, generic, polymer
   ids: BRENDA BS358388
- adenylyltransferase UBA4 (EC 2.7.7.B4): ATP + Urm1p-terminal-Gly = diphosphate + Urm1p-terminal-Gly-AMP
   note: natural substrates
   ids: BRENDA BR49084
- [glutamine synthetase] adenylyltransferase (EC 2.7.7.42): glutamine synthase + ATP = adenylyl-[glutamine synthase] + diphosphate
   note: natural substrates
   ids: BRENDA BS386482
- [glutamine synthetase] adenylyltransferase (EC 2.7.7.42): ATP + glutamine synthetase = glutamine synthetase-AMP + diphosphate
   note: natural substrates
   ids: BRENDA BS407140
- [glutamine synthetase] adenylyltransferase (EC 2.7.7.42): ATP + glutamine synthetase = adenylated glutamine synthetase + diphosphate
   note: natural substrates, protein
   ids: BRENDA BS407139
- sulfur carrier protein ThiS adenylyltransferase (EC 2.7.7.73): ATP + [sulfur-carrier protein ThiS] = diphosphate + adenylyl-[sulfur-carrier protein ThiS]
   note: natural substrates, protein
   ids: BRENDA BS421908
- [glutamine synthetase] adenylyltransferase (EC 2.7.7.42): ATP + [L-glutamate:ammonia ligase (ADP-forming)] = diphosphate + [L-glutamate:ammonia ligase (ADP-forming)] -(AMP)
   note: natural substrates
   ids: BRENDA BS370539
- protein adenylyltransferase (EC 2.7.7.108): ATP + [Cdc42]-L-threonine = diphosphate + [Cdc42]-O-(5'-adenylyl)-L-threonine
   note: natural substrates
   ids: BRENDA BS461535
- protein adenylyltransferase (EC 2.7.7.108): ATP + [CDC42]-L-tyrosine = diphosphate + [CDC42]-O-(5'-adenylyl)-L-tyrosine
   note: natural substrates
   ids: BRENDA BS461536
- protein adenylyltransferase (EC 2.7.7.108): ATP + [Hsp-3]-L-threonine = diphosphate + [Hsp-3]-O-(5'-adenylyl)-L-threonine
   note: natural substrates
   ids: BRENDA BS461538
- protein adenylyltransferase (EC 2.7.7.108): ATP + [HSP70 chaperone Grp78/BiP]-L-threonine = diphosphate + [HSP70 chaperone Grp78/BiP]-O-(5'-adenylyl)-L-threonine
   note: natural substrates
   ids: BRENDA BS461539
- protein adenylyltransferase (EC 2.7.7.108): ATP + [pRab1]-L-tyrosine = diphosphate + [pRab1]-O-(5'-adenylyl)-L-tyrosine
   note: natural substrates
   ids: BRENDA BS461542
- protein adenylyltransferase (EC 2.7.7.108): ATP + [Rac1]-L-tyrosine = diphosphate + [Rac1]-O-(5'-adenylyl)-L-tyrosine
   note: natural substrates
   ids: BRENDA BS461543
- protein adenylyltransferase (EC 2.7.7.108): ATP + [RhoA]-L-tyrosine = diphosphate + [RhoA]-O-(5'-adenylyl)-L-tyrosine
   note: natural substrates
   ids: BRENDA BS461544
- protein adenylyltransferase (EC 2.7.7.108): ATP + [Rho]-L-threonine = diphosphate + [Rho]-O-(5'-adenylyl)-L-threonine
   note: natural substrates
   ids: BRENDA BS461545
- thiamine diphosphate adenylyltransferase (EC 2.7.7.B3): thiamine diphosphate + ATP = adenosine thiamine triphosphate + diphosphate
   note: natural substrates
   ids: BRENDA BR49083
- GDP polyribonucleotidyltransferase (EC 2.7.7.88): (5')pppAACA-[mRNA] + [protein L]-L-histidine = diphosphate + [protein L]-L-histidyl-(5')phosphonato-AACA-[mRNA] + H2O
   note: natural substrates, generic
   ids: BRENDA BR53199
- GDP polyribonucleotidyltransferase (EC 2.7.7.88): [protein L]-L-histidyl-(5')phosphonato-AACA-[mRNA] + GDP + H2O = [protein L]-L-histidine + G(5')pppAACA-[mRNA]
   note: natural substrates, generic
   ids: BRENDA BR53200
- [glutamine synthetase] adenylyltransferase (EC 2.7.7.42): glutamine synthetase-AMP + phosphate = ADP + glutamine synthetase
   note: natural substrates
   ids: BRENDA BS407232
- [glutamine synthetase] adenylyltransferase (EC 2.7.7.42): ADP + glutamine synthetase = adenyl-[glutamine synthetase] + phosphate
   note: natural substrates, protein
   ids: BRENDA BS407098
- tRNAHis guanylyltransferase (EC 2.7.7.79): p-tRNAHis + ATP + GTP + H2O = pGp-tRNAHis + AMP + 2 diphosphate
   note: natural substrates, generic, nucleotide
   ids: BRENDA BR49713
- tRNAHis guanylyltransferase (EC 2.7.7.79): p-ctRNAHis + ATP + GTP + H2O = pGp-ctRNAHis + AMP + 2 diphosphate
   note: natural substrates, generic
   ids: BRENDA BS458672
- tRNAHis guanylyltransferase (EC 2.7.7.79): p-mtRNAHis + ATP + GTP + H2O = pGp-mtRNAHis + AMP + 2 diphosphate
   note: natural substrates, generic
   ids: BRENDA BS458673
- adenylyltransferase UBA4 (EC 2.7.7.B4): Urm1p-terminal-Gly-AMP + Uba4-SSH = Urm1p-terminal-Gly-COSH + human MOCS2A-SH + AMP
   note: natural substrates
   ids: BRENDA BS399117